Ortholog: 20S proteasome subunit alpha 5
KEGG ortholog K02729
Symbol: PSMA5
EC: 3.4.25.1

Pathways:
- Proteasome (map03050)
- Alzheimer disease (map05010)
- Parkinson disease (map05012)
- Amyotrophic lateral sclerosis (map05014)
- Huntington disease (map05016)
- Spinocerebellar ataxia (map05017)
- Prion disease (map05020)
- Pathways of neurodegeneration - multiple diseases (map05022)

Functional classification:
- KEGG Orthology (KO) > Brite Hierarchies > Protein families: metabolism > Peptidases and inhibitors
- KEGG Orthology (KO) > Brite Hierarchies > Protein families: genetic information processing > Proteasome
- Enzymes > 3. Hydrolases > 3.4  Acting on peptide bonds (peptidases) > 3.4.25  Threonine endopeptidases > 3.4.25.1  proteasome endopeptidase complex
- Peptidases and inhibitors > Threonine peptidases > Family T1: proteasome family
- Proteasome > Eukaryotic proteasome > Core particles (20S proteasome) > alpha type subunits

Genes in model organisms:
- Homo sapiens (human): PSMA5
- Mus musculus (house mouse): Psma5
- Drosophila melanogaster (fruit fly): Prosalpha5
- Caenorhabditis elegans (nematode): pas-5
- Saccharomyces cerevisiae (budding yeast): PUP2
- Arabidopsis thaliana (thale cress): PAE1, PAE2
- Rattus norvegicus (rat): Psma5
- Danio rerio (zebrafish): psma5
- Schizosaccharomyces pombe (fission yeast): pup2
- Oryza sativa japonica (Japanese rice): OsJ_34630

Cross-references:
- COG: COG0638

References:
- Hirano Y et al. Large- and small-scale purification of mammalian 26S proteasomes. Methods Enzymol 399:227-40 (2005) doi:10.1016/S0076-6879(05)99015-0
- Huber EM et al. Immuno- and constitutive proteasome crystal structures reveal differences in substrate and inhibitor specificity. Cell 148:727-38 (2012) doi:10.1016/j.cell.2011.12.030
